Reaction: Pail345p hs 16 0 20 4 (MNXM147548) + H2O (WATER) = Pail45p hs 16 0 20 4 (MNXM147560) + phosphate (MNXM9)
Not balanced or not checked.
Compounds:
- Pail345p hs 16 0 20 4 (MNXM147548; biggM:pail345p_hs_16_0_20_4)
- H2O (WATER; mnx:WATER), H2O, charge 0, SMILES [H]O[H]
- Pail45p hs 16 0 20 4 (MNXM147560; biggM:pail45p_hs_16_0_20_4)
- phosphate (MNXM9; chebi:43474), HO4P, charge -2, SMILES [H]OP(=O)([O-])[O-]

The same reaction in each source database:
- BiGG: Phosphate + Pail45p hs 16 0 20 4[c] = H2O H2O + Pail345p hs 16 0 20 4[c]

Names: PI345P3P 16 0 20 4

Source identifiers: BiGG PI345P3P_16_0_20_4
MetaNetX MNXR102666
